Organism: Saccharomyces cerevisiae S288C
Source: Saccharomyces Genome Database

Repressed targets (1):
- YVC1 (YOR087W), Yvc1p: Western blot

Regulator: TRX2
Regulator gene: YGR209C, thioredoxin TRX2
